Pathway figure: Hypothetical model for the proposed anti-inflammatory role of MUC1 in response to P
Paper: MUC1: The First Respiratory Mucin with an Anti-Inflammatory Function. Kosuke Kato, et al. J Clin Med. 2017 Dec;6(12):110. PMC5742799, Figure 2
Possible Homo sapiens genes, matched automatically to the figure's text: TNF, TGFA, MYD88, IRAK1, IRAK4, TRAF6, SP1, MUC1, TLR5, EGFR

Caption: Hypothetical model for the proposed anti-inflammatory role of MUC1 in response to P. aeruginosa lung infection. (1) Flagellin engagement of TLR5 triggers a canonical MyD88 → IRAK1/4 → TRAF6 → TAK1 → NF-κB-signaling pathway to generate an early proinflammatory response with increased IL-8 production; (2) Inhaled P. aeruginosa activates alveolar macrophages (Mφ) to release TNF, which increases MUC1 expression by airway epithelial cells (AEC) through a TNFR → MEK1/2 → ERK1 → Sp1 pathway; (3) P. aeruginosa stimulation of AEC drives TGF-α release; (4) TGF-α binding to EGFR stimulates phosphorylation of the MUC1-CT at its tyrosine46 residue; (5) Phosphorylated MUC1-CT binds to the intracellular domain of TLR5, thereby blocking recruitment of MyD88 to TLR5, inhibiting inflammatory signaling, and contributing to the later resolution of inflammation.
